MNXR130230: pancreatic ribonuclease

Reaction: 3'-UMP + guanosine = Uridine monophosphate-guanosine + H2O
Not balanced or not checked.
Compounds:
- 3'-UMP (MNXM1102189; chebi:60784), C9H11N2O9P, charge -2, SMILES O=C1C=CN([C@@H]2O[C@H](CO)[C@@H](OP(=O)([O-])[O-])[C@H]2O)C(=O)N1
- guanosine (MNXM1103400; chebi:16750), C10H13N5O5, charge 0, SMILES NC1=NC2=C(N=CN2[C@@H]2O[C@H](CO)[C@@H](O)[C@H]2O)C(=O)N1
- Uridine monophosphate-guanosine (MNXM169401; sabiorkM:26163)
- H2O (WATER; mnx:WATER), H2O, charge 0, SMILES [H]O[H]
EC numbers: 4.6.1.18 (pancreatic ribonuclease)

The same reaction in each source database:
- SABIO-RK 11042: H2O + Uridine monophosphate-guanosine = Uridine 3'-phosphate + Guanosine
